Systemic sclerosis, recognized as a prototypical autoimmune disease, is intricately governed by a myriad of autoimmune mechanisms
Immunogenetics of Systemic Sclerosis. Olga Gumkowska-Sroka, et al. Genes (Basel). 2024 May;15(5). PMC11121022, F1

Systemic sclerosis, recognized as a prototypical autoimmune disease, is intricately governed by a myriad of autoimmune mechanisms. Among these, the major histocompatibility complex (MHC) class I and class II play a pivotal role in the precise presentation of both antigens and autoantigens. Various combinations of MHC I and MHC II alleles have been correlated with the susceptibility to disease onset and the manifestation of specific disease subtypes. Antigen presentation occurs within the context of MHC class I and II molecules, subsequently eliciting responses from CD8 and CD4 T cells, respectively. Co-receptor molecules, such as Ox40L for CD8 T cells, and CD2 and CD247 for CD4 cells, orchestrate proper co-stimulation, culminating in the orchestration of the final immune response. Genetic variability within the interferon system has been extensively documented. Commencing from genes responsible for Toll-like receptor (TLR) encoding, traversing through the intricate signaling cascades mediated by NFκB, and culminating in genetic variations in interferon regulatory factors. A multitude of cytokines are implicated in the pathogenesis of systemic sclerosis, including those operating via the JAK/STAT signaling pathway (e.g., IL-12). Genetic polymorphisms within genes encoding IL-12 receptor, TYK2, and STAT molecules have been associated with the susceptibility to systemic sclerosis development. Similar associations are observed concerning other cytokines such as IL1 (IRAK SNP) and the macrophage migration inhibitory factor (gene promoter of MIF)

Possible Homo sapiens genes, matched automatically to the figure's text: TNFSF4, TYK2, APC, CD4, CD247, HLA-DQB1, IL12A
